Organism: Homo sapiens
Source: UniProt family, family

Members (4):
NXPE1, NXPE2, NXPE3, NXPE4

Category: NXPE